Curated lipid reactions of one Homo sapiens enzyme (SwissLipids):

- (5S)-hydroperoxy-(6E,8Z,11Z,14Z)-eicosatetraenoate => 5-oxo-ETE + H2O [RHEA:48633]
- 12(S)-HPETE => 12-oxo-(5Z,8Z,10E,14Z)-eicosatetraenoate + H2O [RHEA:37948]
- 15(S)-HPETE => 15-oxo-(5Z,8Z,11Z,13E)-eicosatetraenoate + H2O [RHEA:48637]
- Prostaglandin H2 => Thromboxane A2 [RHEA:17138]
- Prostaglandin H2 => 12(S)-hydroxy-(5Z,8E,10E)-heptadecatrienoate + malonaldehyde [RHEA:48645]
- (13S)-hydroperoxy-(9Z,11E)-octadecadienoate => H2O + 13-oxo-9Z,11E-ODE (1-) [RHEA:48717]
- all-trans-retinoate + O2 + reduced [NADPH—hemoprotein reductase] => all-trans-4-hydroxyretinoate + H+ + H2O + oxidized [NADPH—hemoprotein reductase] [RHEA:51985]
- 1 O2 + 1 all-trans-retinoate + 1 FMNH2 => 1 H+ + 1 all-trans-5,6-epoxyretinoate + 1 H2O + 1 FMN [RHEA:55861]

This is CYP2S1 (Cytochrome P450 2S1, Q96SQ9), Homo sapiens.